Pathway figure: Interfering the PI3K/mTOR/p70S6K signaling pathway
Paper: Deciphering downstream gene targets of PI3K/mTOR/p70S6K pathway in breast cancer. Henna Heinonen, et al. BMC Genomics. 2008;9:348-348. PMC2496917, Figure 1
Candidate Homo sapiens genes, from OCR of the figure and alias matching: PI3, PTEN, PDK1, MTOR

Caption: Interfering the PI3K/mTOR/p70S6K signaling pathway. Schematic representation of the PI3K/mTOR/p70S6K pathway illustrates that p70S6K is located downstream of PI3K and mTOR. In this study, PI3K was inhibited with Ly294002, mTOR with rapamycin and p70S6K with siRNAs targeting RPS6KB1.
